Organism: Mus musculus

Receptors in cell-cell communication lists:
Ptpra (Receptor-type tyrosine-protein phosphatase alpha): listed by LIANA mouse consensus

Ligand: Sptbn2